SynGO synapse annotation of Kcnc4
GO-CAM causal activity model. Organism: Rattus norvegicus.
Rationale: Immunohistochemistry, wide-field, confocal and EM in brainstem and spinal cord of Wistar rats. 22/1/2017 Pim: -"Intrinsic component ..." element derived from the TM domains of the Kv channel subunit.. Experimental description: MM p.1002: Briefly, Wistar rats (150 -200 g; n

Annotated activities:
1. activity of Kcnc4 [confocal microscopy, electron microscopy, immunodetection assay, wide-field fluorescence microscopy: PMID 15207333]
   occurs in: presynaptic membrane (part of brainstem) [PMID 15207333]

2. activity of Kcnc4 [confocal microscopy, electron microscopy, immunodetection assay, wide-field fluorescence microscopy: PMID 15207333]
   occurs in: presynaptic membrane (part of glycinergic synapse (part of spinal cord)) [PMID 15207333]

3. activity of Kcnc4 [confocal microscopy, electron microscopy, immunodetection assay, wide-field fluorescence microscopy: PMID 15207333]
   occurs in: presynaptic membrane (part of glutamatergic synapse (part of spinal cord)) [PMID 15207333]

Gene products: Kcnc4